Copper (part 14 of 14)
Homo sapiens, Comparative Toxicogenomics Database, MeSH D003300

- [Organoselenium Compounds binds to Copper] which results in increased detection of oxidative stress, in Bone and Bones, Cell Line, Tumor (PMID 25167922)
- [Organoselenium Compounds binds to Copper] which results in increased detection of oxidative stress, in HeLa Cells (PMID 25167922)
- tetrathiomolybdate inhibits the reaction [[Copper co-treated with di-2-pyridylketone-4,4-dimethyl-3-thiosemicarbazone] results in increased detection of oxidative stress] (PMID 21750178)
- [Zinc co-treated with Penicillamine] inhibits the reaction [[ATP7B gene mutant form results in increased susceptibility to Copper] which results in increased detection of oxidative stress], in Hep G2 Cells (PMID 24892424)
- 3-(indol-3-yl)propionic acid inhibits the reaction [[Copper co-treated with [arsenic trichloride results in increased abundance of Arsenic]] results in increased DNA catabolic process, endonucleolytic], in Liver, Cell Line, Tumor (PMID 35809665)
- [Copper co-treated with [arsenic trichloride results in increased abundance of Arsenic]] results in increased DNA catabolic process, endonucleolytic, in Liver, Cell Line, Tumor (PMID 35809665)
- [Copper co-treated with [arsenic trichloride results in increased abundance of Arsenic]] results in increased DNA catabolic process, endonucleolytic, in Hepatocytes, Cells, Cultured (PMID 35809665)
- Copper results in increased DNA catabolic process, endonucleolytic, in Liver, Cell Line, Tumor (PMID 35809665)
- [Copper co-treated with [arsenic trichloride results in increased abundance of Arsenic]] results in increased DNA modification, in Liver, Cell Line, Tumor (PMID 35809665)
- [[Copper co-treated with [arsenic trichloride results in increased abundance of Arsenic]] results in increased DNA modification] which results in increased abundance of 8-Hydroxy-2'-Deoxyguanosine, in Liver, Cell Line, Tumor (PMID 35809665)
- Copper results in increased DNA modification, in Liver, Cell Line, Tumor (PMID 35809665)
- [Copper results in increased DNA modification] which results in increased abundance of 8-Hydroxy-2'-Deoxyguanosine, in Liver, Cell Line, Tumor (PMID 35809665)
- Copper affects estrogen metabolic process, in Granulosa Cells, Cells, Cultured (PMID 34871762)
- [Copper affects estrogen metabolic process] which affects the abundance of Estradiol, in Granulosa Cells, Cells, Cultured (PMID 34871762)
- Copper inhibits the reaction [[FSHB protein affects estrogen metabolic process] which results in increased abundance of Estradiol], in Granulosa Cells, Cells, Cultured (PMID 34871762)
- Copper promotes the reaction [[[FSH-BI protein, human analog co-treated with FSHB protein] affects estrogen metabolic process] which results in decreased abundance of Estradiol], in Granulosa Cells (PMID 34871762)
- [Copper results in increased estrogen secretion] which results in increased secretion of and results in increased abundance of Estradiol, in Ovary, Granulosa Cells, Cells, Cultured (PMID 30641075)
- 3-(indol-3-yl)propionic acid inhibits the reaction [[[Copper co-treated with [arsenic trichloride results in increased abundance of Arsenic]] affects mitotic cell cycle process] which results in decreased G0 to G1 transition], in Liver, Cell Line, Tumor (PMID 35809665)
- [[Copper co-treated with [arsenic trichloride results in increased abundance of Arsenic]] affects mitotic cell cycle process] which results in decreased G0 to G1 transition, in Liver, Cell Line, Tumor (PMID 35809665)
- 3-(indol-3-yl)propionic acid inhibits the reaction [[[Copper co-treated with [arsenic trichloride results in increased abundance of Arsenic]] affects mitotic cell cycle process] which results in increased G2/M transition of mitotic cell cycle], in Liver, Cell Line, Tumor (PMID 35809665)
- [[Copper co-treated with [arsenic trichloride results in increased abundance of Arsenic]] affects mitotic cell cycle process] which results in increased G2/M transition of mitotic cell cycle, in Liver, Cell Line, Tumor (PMID 35809665)
- 3-(indol-3-yl)propionic acid inhibits the reaction [[[Copper co-treated with [arsenic trichloride results in increased abundance of Arsenic]] affects glutathione metabolic process] which results in decreased abundance of Glutathione], in Liver, Cell Line, Tumor (PMID 35809665)
- [Copper co-treated with [arsenic trichloride results in increased abundance of Arsenic]] affects glutathione metabolic process, in Liver, Cell Line, Tumor (PMID 35809665)
- [[Copper co-treated with [arsenic trichloride results in increased abundance of Arsenic]] affects glutathione metabolic process] which results in decreased abundance of Glutathione, in Liver, Cell Line, Tumor (PMID 35809665)
- MT3 protein inhibits the reaction [Copper results in decreased growth], in Body Regions (PMID 36918407)
- Copper results in increased inflammatory response, in Blood (PMID 26849256)
- [Lead affects inorganic ion homeostasis] which results in increased abundance of Copper, in Blood (PMID 22923205)
- [Copper co-treated with MT3 protein] affects lipid droplet formation, in Body Regions (PMID 36918407)
- Copper affects lipid metabolic process, in Serum (PMID 30473380)
- [3-(indol-3-yl)propionic acid co-treated with Copper co-treated with [arsenic trichloride results in increased abundance of Arsenic]] results in increased lipid oxidation, in Liver, Cell Line, Tumor (PMID 35809665)
- [[3-(indol-3-yl)propionic acid co-treated with Copper co-treated with [arsenic trichloride results in increased abundance of Arsenic]] results in increased lipid oxidation] which results in increased abundance of Thiobarbituric Acid Reactive Substances, in Liver, Cell Line, Tumor (PMID 35809665)
- [Copper co-treated with [arsenic trichloride results in increased abundance of Arsenic]] results in increased lipid oxidation, in Liver, Cell Line, Tumor (PMID 35809665)
- [[Copper co-treated with [arsenic trichloride results in increased abundance of Arsenic]] results in increased lipid oxidation] which results in increased abundance of Thiobarbituric Acid Reactive Substances, in Liver, Cell Line, Tumor (PMID 35809665)
- Copper results in increased lipid oxidation, in Liver, Cell Line, Tumor (PMID 35809665)
- [Copper results in increased lipid oxidation] which results in increased abundance of Thiobarbituric Acid Reactive Substances, in Liver, Cell Line, Tumor (PMID 35809665)
- MT3 protein inhibits the reaction [[Copper affects lipid oxidation] which results in increased abundance of Malondialdehyde], in Body Regions (PMID 36918407)
- alpha-Tocopherol inhibits the reaction [Copper results in increased lipoprotein lipid oxidation] (PMID 23386263)
- bisdemethoxycurcumin inhibits the reaction [Copper results in increased lipoprotein lipid oxidation] (PMID 23386263)
- Copper results in increased lipoprotein lipid oxidation (PMID 23386263)
- [Copper results in increased lipoprotein lipid oxidation] which results in increased abundance of malondialdehyde-low density lipoprotein, human (PMID 23386263)
- Curcumin inhibits the reaction [Copper results in increased lipoprotein lipid oxidation] (PMID 23386263)
- demethoxycurcumin inhibits the reaction [Copper results in increased lipoprotein lipid oxidation] (PMID 23386263)
- MT3 protein inhibits the reaction [Copper results in decreased locomotion involved in locomotory behavior], in Head (PMID 36918407)
- MT3 protein inhibits the reaction [Copper results in decreased locomotion involved in locomotory behavior], in Body Regions (PMID 36918407)
- 3-(indol-3-yl)propionic acid inhibits the reaction [[Copper co-treated with [arsenic trichloride results in increased abundance of Arsenic]] results in increased lysosomal lumen acidification], in Liver, Cell Line, Tumor, Lysosomes (PMID 35809665)
- [Copper co-treated with [arsenic trichloride results in increased abundance of Arsenic]] results in decreased lysosomal lumen acidification, in Liver, Cell Line, Tumor, Lysosomes (PMID 35809665)
- [Copper co-treated with [arsenic trichloride results in increased abundance of Arsenic]] results in increased lysosomal lumen acidification, in Hepatocytes, Cells, Cultured, Lysosomes (PMID 35809665)
- Copper results in increased lysosomal lumen acidification, in Liver, Cell Line, Tumor, Lysosomes (PMID 35809665)
- Copper results in increased lysosomal lumen acidification, in Hepatocytes, Cells, Cultured, Lysosomes (PMID 35809665)
- Acetylcysteine inhibits the reaction [[Copper co-treated with di-2-pyridylketone-4,4-dimethyl-3-thiosemicarbazone] results in decreased lysosome organization], in Brain, Cell Line, Tumor (PMID 21750178)
- Buthionine Sulfoximine affects the reaction [[Copper co-treated with di-2-pyridylketone-4,4-dimethyl-3-thiosemicarbazone] results in decreased lysosome organization], in Brain, Cell Line, Tumor (PMID 21750178)
- [Copper co-treated with di-2-pyridylketone-4,4-dimethyl-3-thiosemicarbazone] results in decreased lysosome organization, in Brain, Cell Line, Tumor (PMID 21750178)
- Copper affects mannosylation, in Skin, Cell Line, Tumor (PMID 3667605)
- [Copper analog co-treated with Zinc analog] results in decreased melanin biosynthetic process, in Skin, Cell Line, Tumor (PMID 23700242)
- Cinnarizine inhibits the reaction [Copper results in increased membrane lipid catabolic process], in Plasma (PMID 1998525)
- Cinnarizine inhibits the reaction [Copper results in increased membrane lipid catabolic process], in Erythrocytes (PMID 1998525)
- Copper results in increased membrane lipid catabolic process, in Plasma (PMID 12153445, 1998525)
- Copper results in increased membrane lipid catabolic process, in Erythrocytes (PMID 1998525)
- GWC20 inhibits the reaction [Copper results in increased membrane lipid catabolic process], in Plasma (PMID 12153445)
- Melatonin inhibits the reaction [Copper results in increased membrane lipid catabolic process], in Plasma (PMID 12153445)
- N-(2-(5-methoxy-1H-indol-3-yl)ethyl)-3,5-di-tert-butyl-4-hydroxybenzamide inhibits the reaction [Copper results in increased membrane lipid catabolic process], in Plasma (PMID 12153445)
- [COX1 protein co-treated with COX2 protein co-treated with COX3 protein co-treated with Copper co-treated with heme a co-treated with Cholesterol] results in increased mitochondrial cytochrome c oxidase assembly (PMID 25037006)
- [Lead co-treated with Cadmium co-treated with Mercury co-treated with Copper co-treated with Zinc co-treated with Manganese co-treated with Chromium co-treated with Nickel] results in increased mitochondrial depolarization, in Hepatocytes, Cell Line, Mitochondria (PMID 29115570)
- Luteolin affects the reaction [[Lead co-treated with Cadmium co-treated with Mercury co-treated with Copper co-treated with Zinc co-treated with Manganese co-treated with Chromium co-treated with Nickel] results in increased mitochondrial depolarization], in Hepatocytes, Cell Line, Mitochondria (PMID 29115570)
- Copper deficiency results in decreased mitochondrial electron transport, cytochrome c to oxygen, in Blood Platelets (PMID 24708542)
- [COX17 protein affects the localization of Copper] which results in increased mitochondrial electron transport, cytochrome c to oxygen, in Human Umbilical Vein Endothelial Cells, Mitochondria (PMID 23900152)
- [Copper co-treated with [arsenic trichloride results in increased abundance of Arsenic]] affects mitotic cell cycle process, in Liver, Cell Line, Tumor (PMID 35809665)
- [[copper(II) perchlorate results in increased abundance of Copper] which results in increased susceptibility to dehydrodieugenol] which results in increased necrotic cell death, in MCF-7 Cells, Spheroids, Cellular (PMID 38719171)
- [Chelating Agents binds to Copper] which results in increased negative regulation of cell population proliferation, in HeLa Cells (PMID 30911355)
- [Chelating Agents binds to Copper] which results in increased negative regulation of cell population proliferation, in Prostate, Cell Line, Tumor (PMID 30911355)
- [[Chelating Agents binds to Copper] which affects the activity of SOD1 protein] which results in increased negative regulation of DNA binding, in HeLa Cells (PMID 31162603)
- [Chelating Agents binds to Copper] which results in increased negative regulation of ERK1 and ERK2 cascade, in HeLa Cells (PMID 30911355)
- [[Copper binds to Imines] which binds to Diamines] which results in increased negative regulation of mitotic cell cycle, in Melanocytes, Cell Line, Tumor (PMID 31401089)
- [[Chelating Agents binds to Copper] which affects the activity of SOD1 protein] which results in increased negative regulation of oxidoreductase activity, in HeLa Cells (PMID 31162603)
- [[[Chelating Agents binds to Copper] which affects the activity of SOD1 protein] which results in decreased abundance of Hydrogen Peroxide] which results in increased negative regulation of protein localization to nucleus, in HeLa Cells (PMID 31162603)
- [[[[Chelating Agents binds to Copper] which affects the activity of SOD1 protein] which results in decreased abundance of Hydrogen Peroxide] which results in increased negative regulation of protein localization to nucleus] which affects the localization of SOD1 protein, in HeLa Cells (PMID 31162603)
- [Chelating Agents binds to Copper] which results in increased negative regulation of superoxide dismutase activity, in HeLa Cells (PMID 30911355)
- [Chelating Agents binds to Copper] which results in increased negative regulation of superoxide dismutase activity, in Prostate, Cell Line, Tumor (PMID 30911355)
- [Chelating Agents binds to Copper] which results in increased negative regulation of superoxide dismutase activity, in Prostate, Cell Line, Transformed (PMID 30911355)
- [[Chelating Agents binds to Copper] which results in increased negative regulation of superoxide dismutase activity] which results in decreased abundance of Hydrogen Peroxide, in Prostate, Cell Line, Tumor (PMID 30911355)
- [[Chelating Agents binds to Copper] which results in increased negative regulation of superoxide dismutase activity] which results in decreased abundance of Hydrogen Peroxide, in Prostate, Cell Line, Transformed (PMID 30911355)
- [[Chelating Agents binds to Copper] which results in increased negative regulation of superoxide dismutase activity] which results in increased abundance of Peroxynitrous Acid, in HeLa Cells (PMID 30911355)
- [[Chelating Agents binds to Copper] which results in increased negative regulation of superoxide dismutase activity] which results in increased abundance of Superoxides, in Prostate, Cell Line, Tumor (PMID 30911355)
- [[Chelating Agents binds to Copper] which results in increased negative regulation of superoxide dismutase activity] which results in increased abundance of Superoxides, in Prostate, Cell Line, Transformed (PMID 30911355)
- omega-N-Methylarginine inhibits the reaction [[[Chelating Agents binds to Copper] which results in increased negative regulation of superoxide dismutase activity] which results in increased abundance of Peroxynitrous Acid], in HeLa Cells (PMID 30911355)
- Copper affects oligosaccharide-lipid intermediate biosynthetic process, in Skin, Cell Line, Tumor (PMID 3667605)
- [Copper Sulfate results in increased abundance of Copper] which results in increased platelet activation, in Blood Platelets (PMID 30537864)
- [[manganese chloride results in increased abundance of Manganese] co-treated with [Copper Sulfate results in increased abundance of Copper]] results in increased platelet activation, in Blood Platelets (PMID 30537864)
- [[[manganese chloride results in increased abundance of Manganese] co-treated with [Copper Sulfate results in increased abundance of Copper]] results in increased platelet activation] which results in increased pseudopodium, in Blood Platelets (PMID 30537864)
- [Manganese co-treated with Mercury co-treated with Copper] results in increased platelet activation, in Blood Platelets (PMID 30537864)
- [[Mercuric Chloride results in increased abundance of Mercury] co-treated with [Copper Sulfate results in increased abundance of Copper]] results in increased platelet activation, in Blood Platelets (PMID 30537864)
- [[Industrial Waste results in increased abundance of Trace Elements] which results in increased abundance of Copper] which results in decreased platelet formation, in Blood Platelets (PMID 34083740)
- [Chelating Agents binds to Copper] which results in increased positive regulation of apoptotic DNA fragmentation, in HeLa Cells (PMID 30911355)
- [Chelating Agents binds to Copper] which results in increased positive regulation of apoptotic process, in Prostate, Cell Line, Tumor (PMID 30911355)
- Copper analog results in increased positive regulation of apoptotic process, in Bone and Bones, Cell Line, Tumor (PMID 25451568)
- Copper inhibits the reaction [IAPP protein results in increased positive regulation of apoptotic process], in Insulin-Secreting Cells, Cell Line, Tumor (PMID 23793354)
- [Disulfiram binds to Copper] which results in increased positive regulation of apoptotic process, in Pleura, Cell Line, Tumor (PMID 24690739)
- [di-2-pyridylketone-4,4-dimethyl-3-thiosemicarbazone binds to Copper] which results in increased positive regulation of autophagy, in Pancreas, Cell Line, Tumor (PMID 24532803)
- NDRG1 protein inhibits the reaction [[di-2-pyridylketone-4,4-dimethyl-3-thiosemicarbazone binds to Copper] which results in increased positive regulation of autophagy], in Pancreas, Cell Line, Tumor (PMID 24532803)
- bathocuproine inhibits the reaction [[Copper co-treated with IAPP protein] results in increased positive regulation of cell death], in Insulin-Secreting Cells, Cell Line, Tumor (PMID 23793354)
- [Copper binds to phthalic acid binds to 1,10-phenanthroline] which results in increased positive regulation of cell death, in MCF-7 Cells (PMID 22659117)
- [Copper binds to phthalic acid binds to 1,10-phenanthroline] which results in increased positive regulation of cell death, in Prostate, Cell Line, Tumor (PMID 22659117)
- [Copper binds to phthalic acid binds to 1,10-phenanthroline] which results in increased positive regulation of cell death, in Ovary, Cell Line, Tumor (PMID 22659117)
- [Copper binds to phthalic acid binds to 1,10-phenanthroline] which results in increased positive regulation of cell death, in HT29 Cells (PMID 22659117)
- [Copper binds to phthalic acid binds to 2,2'-Dipyridyl] which results in increased positive regulation of cell death, in MCF-7 Cells (PMID 22659117)
- [Copper binds to phthalic acid binds to 2,2'-Dipyridyl] which results in increased positive regulation of cell death, in Prostate, Cell Line, Tumor (PMID 22659117)
- [Copper binds to phthalic acid binds to 2,2'-Dipyridyl] which results in increased positive regulation of cell death, in Ovary, Cell Line, Tumor (PMID 22659117)
- [Copper binds to phthalic acid binds to 2,2'-Dipyridyl] which results in increased positive regulation of cell death, in HT29 Cells (PMID 22659117)
- [Copper co-treated with IAPP protein] results in increased positive regulation of cell death, in Insulin-Secreting Cells, Cell Line, Tumor (PMID 23793354)
- Copper results in increased positive regulation of cell death, in Neurons, Cell Line, Tumor (PMID 25542178)
- Copper results in increased positive regulation of cell death, in Melanocytes, Cell Line, Tumor (PMID 25594011)
- ITGAV protein inhibits the reaction [Copper results in increased positive regulation of cell death], in Melanocytes, Cell Line, Tumor (PMID 25594011)
- Copper results in decreased positive regulation of cell population proliferation, in Neurons, Cell Line, Tumor (PMID 24816595)
- [Disulfiram binds to Copper] which results in decreased positive regulation of cell population proliferation, in Pleura, Cell Line, Tumor (PMID 24690739)
- GLRX protein inhibits the reaction [Copper results in decreased positive regulation of cell population proliferation], in Neurons, Cell Line, Tumor (PMID 24816595)
- [Chelating Agents binds to Copper] inhibits the reaction [2-(4-morpholinyl)-8-phenyl-4H-1-benzopyran-4-one results in increased positive regulation of ERK1 and ERK2 cascade], in HeLa Cells (PMID 30911355)
- Copper inhibits the reaction [IAPP protein results in increased positive regulation of JNK cascade], in Insulin-Secreting Cells, Cell Line, Tumor (PMID 23793354)
- [Disulfiram binds to Copper] which results in increased positive regulation of JNK cascade, in Pleura, Cell Line, Tumor (PMID 24690739)
- [[Copper binds to Imines] which binds to Diamines] which results in increased positive regulation of melanin biosynthetic process, in Melanocytes, Cell Line, Tumor (PMID 31401089)
- [Copper binds to Imines] which results in increased positive regulation of melanin biosynthetic process, in Melanocytes, Cell Line, Tumor (PMID 31401089)
- [Copper binds to Tobramycin] inhibits the reaction [[F2 protein results in increased positive regulation of platelet activation] which results in increased positive regulation of neutrophil activation], in Neutrophils, Cells, Cultured (PMID 23072509)
- [Disulfiram binds to Copper] which results in increased positive regulation of p38MAPK cascade, in Pleura, Cell Line, Tumor (PMID 24690739)
- [Copper binds to Tobramycin] inhibits the reaction [[F2 protein results in increased positive regulation of platelet activation] which results in increased positive regulation of T cell extravasation], in Lung, Microvessels, Endothelial Cells, Cells, Cultured (PMID 23072509)
- [Disulfiram binds to Copper] which results in increased positive regulation of protein ubiquitination, in Pleura, Cell Line, Tumor (PMID 24690739)
- [APP protein modified form binds to Copper] which results in increased positive regulation of reactive oxygen species biosynthetic process (PMID 24276282)
- [Copper binds to phthalic acid binds to 1,10-phenanthroline] which results in increased positive regulation of reactive oxygen species biosynthetic process, in Ovary, Cell Line, Tumor (PMID 22659117)
- [Copper binds to phthalic acid binds to 2,2'-Dipyridyl] which results in increased positive regulation of reactive oxygen species biosynthetic process, in Ovary, Cell Line, Tumor (PMID 22659117)
- Copper results in increased positive regulation of reactive oxygen species biosynthetic process, in Neurons, Cell Line, Tumor (PMID 24816595)
- GLRX protein inhibits the reaction [Copper results in increased positive regulation of reactive oxygen species biosynthetic process], in Neurons, Cell Line, Tumor (PMID 24816595)
- [Copper binds to Tobramycin] which results in increased positive regulation of reactive oxygen species metabolic process, in Lung, Microvessels, Endothelial Cells, Cells, Cultured (PMID 23072509)
- [[Copper binds to Imines] which binds to Diamines] which results in increased positive regulation of superoxide anion generation, in Melanocytes, Cell Line, Tumor (PMID 31401089)
- [[Chelating Agents binds to Copper] which affects the activity of SOD1 protein] which results in increased positive regulation of transcription regulatory region DNA binding, in HeLa Cells (PMID 31162603)
- Copper inhibits the reaction [Lead results in increased positive regulation of tumor necrosis factor production], in Serum (PMID 29028684)
- [Elements results in increased abundance of Copper] which results in increased positive regulation of tumor necrosis factor production, in Serum (PMID 31652851)
- Copper affects progesterone metabolic process, in Granulosa Cells, Cells, Cultured (PMID 34871762)
- [Copper affects progesterone metabolic process] which results in decreased abundance of Progesterone, in Granulosa Cells, Cells, Cultured (PMID 34871762)
- [Copper results in increased progesterone secretion] which results in increased secretion of and results in increased abundance of Progesterone, in Follicular Fluid (PMID 30641075)
- Acetylcysteine inhibits the reaction [[Copper co-treated with Disulfiram] results in increased reactive oxygen species biosynthetic process], in Brain, Cell Line, Tumor (PMID 23033007)
- [Copper co-treated with Disulfiram] results in increased reactive oxygen species biosynthetic process, in Brain, Cell Line, Tumor (PMID 23033007)
- [Copper Sulfate results in increased abundance of Copper] promotes the reaction [[ethyl maltol affects reactive oxygen species metabolic process] which results in increased abundance of Reactive Oxygen Species], in Lung, Cell Line, Tumor (PMID 33271249)
- MT3 protein inhibits the reaction [[Copper affects reactive oxygen species metabolic process] which results in increased abundance of Reactive Oxygen Species], in Body Regions (PMID 36918407)
- Copper affects regulation of blood pressure, in Cardiovascular System (PMID 25867198)
- [Chelating Agents binds to Copper] which results in increased regulation of cell cycle, in HeLa Cells (PMID 30911355)
- [Chelating Agents binds to Copper] which results in increased regulation of cell cycle, in Prostate, Cell Line, Tumor (PMID 30911355)
- Copper analog results in increased regulation of cell cycle, in Bone and Bones, Cell Line, Tumor (PMID 25451568)
- 3-(indol-3-yl)propionic acid inhibits the reaction [[Copper co-treated with [arsenic trichloride results in increased abundance of Arsenic]] affects regulation of mitochondrial membrane potential], in Liver, Cell Line, Tumor (PMID 35809665)
- Copper affects regulation of mitochondrial membrane potential, in Liver, Cell Line, Tumor, Mitochondria (PMID 35809665)
- [Copper co-treated with [arsenic trichloride results in increased abundance of Arsenic]] affects regulation of mitochondrial membrane potential, in Liver, Cell Line, Tumor (PMID 35809665)
- TNF gene SNP affects the reaction [[Elements results in increased abundance of Copper] which affects regulation of tumor necrosis factor production], in Serum (PMID 31652851)
- [Lead co-treated with Cadmium co-treated with Mercury co-treated with Copper co-treated with Zinc co-treated with Manganese co-treated with Chromium co-treated with Nickel] results in increased release of cytochrome c from mitochondria, in Hepatocytes, Cell Line, Mitochondria (PMID 29115570)
- Luteolin affects the reaction [[Lead co-treated with Cadmium co-treated with Mercury co-treated with Copper co-treated with Zinc co-treated with Manganese co-treated with Chromium co-treated with Nickel] results in increased release of cytochrome c from mitochondria], in Hepatocytes, Cell Line, Mitochondria (PMID 29115570)
- Copper results in decreased respiratory system process, in Lung (PMID 30737192)
- Copper results in increased response to oxidative stress, in Urine (PMID 33467519)
- Copper affects response to stress, in Skin, Cell Line, Tumor (PMID 3667605)
- 3-(indol-3-yl)propionic acid inhibits the reaction [[Copper co-treated with [arsenic trichloride results in increased abundance of Arsenic]] results in increased superoxide dismutase activity], in Liver, Cell Line, Tumor (PMID 35809665)
- [Copper co-treated with [arsenic trichloride results in increased abundance of Arsenic]] results in increased superoxide dismutase activity, in Liver, Cell Line, Tumor (PMID 35809665)
- Copper results in increased superoxide dismutase activity, in Liver, Cell Line, Tumor (PMID 35809665)
- Copper affects testosterone biosynthetic process, in Granulosa Cells, Cells, Cultured (PMID 34871762)
- [Copper affects testosterone biosynthetic process] which results in decreased abundance of Testosterone, in Granulosa Cells, Cells, Cultured (PMID 34871762)
- [Copper results in decreased testosterone secretion] which results in decreased secretion of and results in decreased abundance of Testosterone, in Ovary, Granulosa Cells, Cells, Cultured (PMID 30641075)
- [Copper results in increased testosterone secretion] which results in increased secretion of and results in increased abundance of Testosterone, in Follicular Fluid (PMID 30641075)
- Copper affects triglyceride homeostasis, in Serum (PMID 30473380)
- Copper results in decreased wound healing, spreading of cells, in Endometrium, Epithelial Cells, Cells, Cultured (PMID 32004626)
